PTHLH (parathyroid hormone-like hormone)
Signalling relations curated in SPIKE. Organism: Homo sapiens.

Interacts with: IL6 (IP) [PMID 16189514]; PTH1R (IP) [PMID 16189514]; ARRB1 (IP) [PMID 16189514]; KPNB1 [PMID 12504010]